HOXB4: pathway-derived functional interactions
Reactome functional interaction network. Organism: Homo sapiens.

HOXB4 acts on and is inhibited (-) by [activation, inhibition] HOXA6.
HOXB4 is acted on by [expression control] CTBP2, SUZ12, TCF12.
HOXB4 is functionally linked, without direction, to [same reaction] EMX2, GATA3, PAX2, PAX8.